Data on one enzyme class from the literature (BRENDA)
Reaction: S-ubiquitinyl-[RING-E3-ubiquitin-carrier protein]-L-cysteine + [calmodulin]-L-lysine22 = [RING-E3-ubiquitin-carrier protein]-L-cysteine + N6-ubiquitinyl-[calmodulin]-L-lysine22

Jennissen, H.P.; Laub, M. Ubiquitin-calmodulin conjugating activity from cardiac muscle (1988), Biol. Chem. Hoppe-Seyler, 369, 1325-1330.
Organisms: Oryctolagus cuniculus
Natural substrates and products: n ATP + calmodulin + n ubiquitin -> ? (specific function of the enzyme in the Ca2+-dependent breakdown of calmodulin in vertebrate (eukaryotic) cells)
Substrates and products: [RING-E3-ubiquitin-carrier protein]-S-ubiquitinyl-L-cysteine + [calmodulin]-L-lysine -> [RING-E3-ubiquitin-carrier protein]-L-cysteine + [calmodulin]-N6-ubiquitinyl-L-lysine
Metals and ions: Ca2+ (required)
Specific activity: 0.0002 µmol/min/mg
Source tissue: cardiac muscle

Ziegenhagen, R.; Jennissen, H.P. Multiple ubiquitination of vertebrate calmodulin by reticulocyte lysate and inhibition of calmodulin conjugation by phosphorylase kinase (1988), Biol. Chem. Hoppe-Seyler, 369, 1317-1324.
Organisms: Oryctolagus cuniculus
Natural substrates and products: n ATP + calmodulin + n ubiquitin -> ? (Ca2+-dependent ubiquitination only of free calmodulin may provide an efficient scavenging mechanism (with subsequent breakdown) for all free calmodulin in excess of that amount which can be found by the calmodulin-binding proteins in the cell); [RING-E3-ubiquitin-carrier protein]-S-ubiquitinyl-L-cysteine + [calmodulin]-L-lysine -> [RING-E3-ubiquitin-carrier protein]-L-cysteine + [calmodulin]-N6-ubiquitinyl-L-lysine (specific for Ca2+-calmodulin from vertebrates, at least 3 ubiquitin molecules can be coupled to lysine residues in calmodulin)
Substrates and products: [RING-E3-ubiquitin-carrier protein]-S-ubiquitinyl-L-cysteine + [calmodulin]-L-lysine -> [RING-E3-ubiquitin-carrier protein]-L-cysteine + [calmodulin]-N6-ubiquitinyl-L-lysine (mammalian calmodulin containing trimethyllysine 115, only the free form of calmodulin can be ubiquitinated. Neither calmodulin bound to phosphorylase kinase as an integral subunit (delta-subunit) not that bound as a peripheral subunit (delta-subunit) is ubiquitinated)
Metals and ions: Ca2+ (required); Ca2+ (optimal concentration: 0.1 mM); Ca2+ (Km: 0.005-0.010 mM)
KM: 0.0081 mM for Calmodulin (pH 8.0, 37°C)
Source tissue: reticulocyte

Majetschak, M.; Laub, M.; Jennissen, H.P. Q ubiquityl-calmodulin synthetase that effectively recognizes the Ca2+-free form of calmodulin (1993), FEBS Lett., 315, 347-352.
Organisms: Oryctolagus cuniculus
Substrates and products: [RING-E3-ubiquitin-carrier protein]-S-ubiquitinyl-L-cysteine + [calmodulin]-L-lysine -> [RING-E3-ubiquitin-carrier protein]-L-cysteine + [calmodulin]-N6-ubiquitinyl-L-lysine (several (possibly interdependent) forms of uCaM-synthetase exist which display different substrate specificities for calmodulin)
Metals and ions: Ca2+ (required); Ca2+ (during purification on ubiquitin-Sepharose the Ca2+-dependent activity is lost and an essentially Ca2+-independent enzyme is obtained which is purified 90fold)
Specific activity: 0.0000192 µmol/min/mg
Source tissue: reticulocyte
Purification: during purification on ubiquitin-Sepharose the Ca2+-dependent activity is lost and an essentially Ca2+-independent enzyme is obtained which is purified 90fold

Laub, M.; Jennissen, H.P. Ubiquitination of endogenous calmodulin in rabbit tissue extracts (1991), FEBS Lett., 294, 229-233.
Organisms: Oryctolagus cuniculus
Natural substrates and products: n ATP + calmodulin + n ubiquitin -> ? (it is very probably that the ubiquitination of calmodulin belongs to the normal regulatory repertoire of the eukaryotic cell)
Substrates and products: [RING-E3-ubiquitin-carrier protein]-S-ubiquitinyl-L-cysteine + [calmodulin]-L-lysine -> [RING-E3-ubiquitin-carrier protein]-L-cysteine + [calmodulin]-N6-ubiquitinyl-L-lysine
Metals and ions: Ca2+ (required)
Source tissue: erythrocyte; red muscle; reticulocyte; testis; white muscle

Jennissen, H.P.; Botzet, G.; Majetschak, M.; Laub, M.; Ziegenhagen, R.; Demiroglou, A. Ca2+-dependent ubiquitination of calmodulin in yeast (1992), FEBS Lett., 296, 51-56.
Organisms: Oryctolagus cuniculus, Saccharomyces cerevisiae
Natural substrates and products: [RING-E3-ubiquitin-carrier protein]-S-ubiquitinyl-L-cysteine + [calmodulin]-L-lysine -> [RING-E3-ubiquitin-carrier protein]-L-cysteine + [calmodulin]-N6-ubiquitinyl-L-lysine (Saccharomyces cerevisiae enzyme conjugates ubiquitin to yeast and bovine calmodulin) [Oryctolagus cuniculus]
Substrates and products: [RING-E3-ubiquitin-carrier protein]-S-ubiquitinyl-L-cysteine + [calmodulin]-L-lysine -> [RING-E3-ubiquitin-carrier protein]-L-cysteine + [calmodulin]-N6-ubiquitinyl-L-lysine (2-3 ubiquitin molecules can be incorporated per yeast calmodulin; product: 2-3 ubiquitin molecules can be incorporated per yeast calmodulin) [Saccharomyces cerevisiae]
Metals and ions: Ca2+ (required) [Saccharomyces cerevisiae, Oryctolagus cuniculus]
Source tissue: reticulocyte [Oryctolagus cuniculus]

Ziegenhagen, R.; Goldberg, M.; Rakutt, W.D.; Jennissen, H.P. Multiple ubiquitination of calmodulin results in one polyubiquitin chain linked to calmodulin (1990), FEBS Lett., 271, 71-75.
Organisms: Oryctolagus cuniculus
Substrates and products: [RING-E3-ubiquitin-carrier protein]-S-ubiquitinyl-L-cysteine + [calmodulin]-L-lysine -> [RING-E3-ubiquitin-carrier protein]-L-cysteine + [calmodulin]-N6-ubiquitinyl-L-lysine (up to 3 molecules of ubiquitin can be incorporated into one molecule of calmodulin. If methylated ubiquitin is employed only one conjugate corresponding to the mono-ubiquitination product of calmodulin is formed. Only a single Lys residue in calmodulin is conjugated to ubiquitin. All other higher molecular weight ubiquitin-calmodulin conjugates must therefore be composed of one calmodulin to which an oligo- or polyubiquitin chain is linked; product: up to 3 molecules of ubiquitin can be incorporated into one molecule of calmodulin. If methylated ubiquitin is employed only one conjugate corresponding to the mono-ubiquitination product of calmodulin is formed. Only a single Lys residue in calmodulin is conjugated to ubiquitin. All other higher molecular weight ubiquitin-calmodulin conjugates must therefore be composed of one calmodulin to which an oligo- or polyubiquitin chain is linked)
Metals and ions: Ca2+ (required)
Source tissue: reticulocyte

Ziegenhagen, R.; Jennissen, H.P. Plant and fungus calmodulins are polyubiquitinated at a single site in a Ca2+-dependent manner (1990), FEBS Lett., 273, 253-256.
Organisms: Oryctolagus cuniculus
Substrates and products: [RING-E3-ubiquitin-carrier protein]-S-ubiquitinyl-L-cysteine + [calmodulin]-L-lysine -> [RING-E3-ubiquitin-carrier protein]-L-cysteine + [calmodulin]-N6-ubiquitinyl-L-lysine (calmodulin from vertebrates, plants (spinach) and Neurospora crassa); [RING-E3-ubiquitin-carrier protein]-S-ubiquitinyl-L-cysteine + [calmodulin]-L-lysine -> [RING-E3-ubiquitin-carrier protein]-L-cysteine + [calmodulin]-N6-ubiquitinyl-L-lysine (with the vertebrate calmodulins, only one lysine residue is linked to ubiquitin and the incorporation of additional ubiquitin molecules leads to a polyubiquitin chain)
Metals and ions: Ca2+ (required)
Source tissue: reticulocyte

Laub, M.; Steppuhn, J.A.; Bluggel, M.; Immler, D.; Meyer, H.E.; Jennissen, H.P. Modulation of calmodulin function by ubiquitin-calmodulin ligase and identification of the responsible ubiquitylation site in vertebrate calmodulin (1998), Eur. J. Biochem., 255, 422-431.
Organisms: Oryctolagus cuniculus
Natural substrates and products: n ATP + calmodulin + n ubiquitin -> ? (monoubiquitylation strongly decreases the biological activity of calmodulin towards phosphorylase kinase by reducing its affinity approximately threefold and the maximal degree of activation approximately twofold)
Substrates and products: [RING-E3-ubiquitin-carrier protein]-S-ubiquitinyl-L-cysteine + [calmodulin]-L-lysine -> [RING-E3-ubiquitin-carrier protein]-L-cysteine + [calmodulin]-N6-ubiquitinyl-L-lysine (calmodulin from bovine testis, Xenopus laevis or Paramecium tetraurelia. Paramecium calmodulin which is dimethylated at Lys13 is an efficient susbstrate); [RING-E3-ubiquitin-carrier protein]-S-ubiquitinyl-L-cysteine + [calmodulin]-L-lysine -> [RING-E3-ubiquitin-carrier protein]-L-cysteine + [calmodulin]-N6-ubiquitinyl-L-lysine (the ubiquitylation site has the octapeptide structure -L-F-D-K21-D-G-D-G- with Lys21 being the ubiquitylated residue in vertebrate and other calmodulins. Removal of the 41 C-terminal amino acids (fourth Ca2+-binding loop) separated by several nanometers from Lys21 drastically decreases the affinity and reactivity of the synthetase for calmodulin. The nearly identical site -V-F-D-K94-D-G-N-G- in the third Ca2+-binding loop of vertebrate calmodulin is apparently not ubiquitylated by the synthetase)
Metals and ions: Ca2+ (required)
KM: 0.0009 mM for Calmodulin (calmodulin from paramecium tetraurelia); 0.0013 mM for Calmodulin (calmodulin from Xenopus laevis); 0.0049 mM for Calmodulin (calmodulin from bovine testis)
Source tissue: reticulocyte
Variants: removal of the 41 C-terminal amino acids (fourth Ca2+-binding loop) separated by several nanometers from Lys21 drastically decreases the affinity and reactivity of the synthetase for calmodulin

Majetschak, M.; Laub, M.; Meyer, H.E.; Jennissen, H.P. The ubiquityl-calmodulin synthetase system from rabbit reticulocytes: isolation of the ubiquitin-binding first component, a ubiquitin-activating enzyme (1998), Eur. J. Biochem., 255, 482-491.
Organisms: Oryctolagus cuniculus
Substrates and products: [RING-E3-ubiquitin-carrier protein]-S-ubiquitinyl-L-cysteine + [calmodulin]-L-lysine -> [RING-E3-ubiquitin-carrier protein]-L-cysteine + [calmodulin]-N6-ubiquitinyl-L-lysine
Metals and ions: Ca2+ (required)
Specific activity: 0.0001218 µmol/min/mg (uCaM synthetase); 0.0396 µmol/min/mg (uCaM Syn-F1)
Source tissue: reticulocyte
Subunits: dimer (2 * 111975, calculation from nucleotide sequence); dimer (2 * 112140, electrospray ion mass spectrometry); dimer (2 * 111600, SDS-PAGE)
Molecular weight: 111600 Da (2 * 111600, SDS-PAGE); 111975 Da (2 * 111975, calculation from nucleotide sequence); 112140 Da (2 * 112140, electrospray ion mass spectrometry); 213000 Da (gel filtration)
Purification: purification of the holoenzyme system uCaM synthetase. Fractionation yields two essentially inactive components: uCaM Syn-F1 and uCaM Syn-F2

Parag, H.A.; Dimitrovsky, D.; Raboy, B.; Kulka, R.G. Selective ubiquitination of calmodulin by UBC4 and a putative ubiquitin protein ligase (E3) from Saccharomyces cerevisiae (1993), FEBS Lett., 325, 242-246.
Organisms: Saccharomyces cerevisiae
Substrates and products: no activity with beta-lactoglobulin, beta-casein, kappa-casein, alpha-casein and oxidized ribonuclease; [RING-E3-ubiquitin-carrier protein]-S-ubiquitinyl-L-cysteine + [calmodulin]-L-lysine -> [RING-E3-ubiquitin-carrier protein]-L-cysteine + [calmodulin]-N6-ubiquitinyl-L-lysine (specific for calmodulin)
Metals and ions: Ca2+ (required)
Activators (+): calmodulin is not ubiquitinated by the enzyme unless E1 and UBC4 are present; weak, but distinct activity is observed when UBC4 is replaced by UBC1; traces of activity are also observed when RAD6 replaces UBC4
Inhibitors (-): EGTA; Trifluoperazine (0.03 mM)

Laub, M.; Jennissen, H.P. Synthesis and decay of calmodulin-ubiquitin conjugates in cell-free extracts of various rabbit tissues (1997), Biochim. Biophys. Acta, 1357, 173-191.
Organisms: Oryctolagus cuniculus
Natural substrates and products: n ATP + calmodulin + n ubiquitin -> ? (the activity is regulated by the binding of the second messenger Ca2+ to the substrate calmodulin, which increases the activity ca. 10fold)
Substrates and products: [RING-E3-ubiquitin-carrier protein]-S-ubiquitinyl-L-cysteine + [calmodulin]-L-lysine -> [RING-E3-ubiquitin-carrier protein]-L-cysteine + [calmodulin]-N6-ubiquitinyl-L-lysine
Metals and ions: Ca2+ (the activity is regulated by the binding of the second messenger Ca2+ to the substrate calmodulin, which increases the activity ca. 10fold)
Source tissue: brain (high activity); erythrocyte (high activity); red muscle (skeletal); reticulocyte (high activity); spleen (high activity); testis (high activity); white muscle (skeletal)
Subunits: two components of the ligase can be identified: uCaM Syn-F1 and uCaM Syn-F2, the first of which binds to ubiquitin and the second which binds to calmodulin

Fries, T.; Frank, R.; Bailer, S.M. The Saccharomyces cerevisiae ubiquitin E3 ligase Asr1p targets calmodulin for ubiquitylation (2011), Biochem. Biophys. Res. Commun., 411, 197-201.
Organisms: Saccharomyces cerevisiae
Reaction and mechanism: S-ubiquitinyl-[RING-E3-ubiquitin-carrier protein]-L-cysteine + [calmodulin]-L-lysine22 = [RING-E3-ubiquitin-carrier protein]-L-cysteine + N6-ubiquitinyl-[calmodulin]-L-lysine22 (calmodilin is a small calcium binding protein that is able to transduce an influx of calcium ions to effector proteins. Purified Asr1p E3 ligase, the E1 enzyme and the E2 enzyme UbcH5a are sufficient for in vitro ubiquitylation of calmodulin, requiring a function Asr1p Ring domain. Asr1p specifically ubiquitylates calmodulin)
Substrates and products: in vivo calmodulin is ubiquitylated at lysine 22; purified Asr1p E3 ligase, the E1 enzyme and the E2 enzyme UbcH5a are sufficient for in vitro ubiquitylation of calmodulin, requiring a function Asr1p Ring domain
Metals and ions: Ca2+ (Asr1p is involved in calcium signalling. The interaction with calmodulin occurs in vivo and depends on physiological concentrations of Ca2+. A plataeu is reached at 100-500 nM CaCl2)
Function: physiological function (involved in calcium signalling. The interaction with calmodulin occurs in vivo and depends on physiological concentrations of Ca2+)
Localisation: cytoplasm (a nonessential RIND/PHD finger protein that constitutively shuttles between cytoplasm and nucelus); nucleus (a nonessential RIND/PHD finger protein that constitutively shuttles between cytoplasm and nucelus)
Subunits: two putitive calmodulin motifs wihin Asr1p are identified that are sufficient and necessary for interaction with calmodulin
pH optimum: 7.5 (assay at)
Temperature optimum: 30 °C (assay at)

Braganza, A.; Li, J.; Zeng, X.; Yates, N.; Dey, N.; Andrews, J.; Clark, J.; Zamani, L.; Wang, X.; St Croix, C.; OSullivan, R.; Garcia-Exposito, L.; Brodsky, J.; Sobol, R. UBE3B is a calmodulin-regulated, mitochondrion-associated E3 ubiquitin ligase (2017), J. Biol. Chem., 292, 2470-2484 .
Organisms: Homo sapiens
Substrates and products: UBE3B shows HECT E3 ubiquitin ligase activity and exhibits time-dependent auto-ubiquitylation activity
Activators (+): Ca2+ (when the concentration of calcium is increased, calmodulin is released from UBE3B, resulting in an increase in ubiquitylation activity)
Inhibitors (-): Calmodulin (UBE3B interacts with calmodulin via its N-terminal isoleucine-glutamine motif. Deletion of the motif (amino acids 29-58) results in loss of calmodulin binding and a significant increase in the in vitro ubiquitylation activity of UBE3B. Changes in calcium levels in vitro disrupt the calmodulin-UBE3B interaction)
Function: physiological function (mutating the catalytic cysteine or deleting the entire HECT domain (amino acids 758-1068) results in loss of UBE3B's ubiquitylation activity. Knockdown of UBE3B in human cells induces changes in mitochondrial morphology and physiology, a decrease in mitochondrial volume, and a severe suppression of cellular proliferation)
Localisation: mitochondrion (mitochondrion-associated protein)
Variants: C1036A (loss of ubiquitylation activity)

Enzyme: EC 2.3.2.B11: ubiquitin transferase RING E3 (calmodulin-selective).
Class: Transferases > Acyltransferases > Aminoacyltransferases
Synonyms: Asr1p, E3-CaM, More, synthetase, ubiquitin-calmodulin, ubiquitin E3 ligase, ubiquityl-calmodulin synthase, ubiquityl-calmodulin synthetase, uCaM-synthetase
Majetschak 1993, Protein: several possibly interdependent forms of uCaM-synthetase exist which display different specificities for calmodulin
Fries 2011, Names used: Asr1p; formerly EC 6.3.2.21; ubiquitin E3 ligase
Braganza 2017, Protein: UBE3B (Q7Z3V4) (isoform UBE3B cf. EC 2.3.2.26)
Braganza 2017, Names used: UBE3B